# WLS
Organism: Homo sapiens
Protein name: Protein wntless homolog

Ligands in cell-cell communication lists:
1. OPRM1 (Mu-type opioid receptor): listed by Cellinker (via LIANA)